A mathematical model

710. rx00905 (degradation): miR168[AT4G19395,MIR168] [cytoplasm] (s_miR168_cyt_mi) => (nothing)
   modifier: BN2[SOTUB04G034100.1.1]
   note:BN2 stabilizes mRNAs encoding key components of RNAi machinery, notably AGONAUTE1/2 and DICER-LIKE1, by degrading their cognate microRNAs
711. rx00906: MKK1[AT4G26070] [cytoplasm] (s_MKK1_cyt_p) => MKK1[AT4G26070] [cytoplasm] (s_MKK1_cyt_pa)
   modifier: MAPKKK8[AT4G08500] [cytoplasm] (s_MAPKKK8_cyt_pa)
   note:MKK1 and MKK2 interact with MPK4 and MEKK1 in vivo
712. rx00907: MKK2[AT4G29810] [cytoplasm] (s_MKK2_cyt_p) => MKK2[AT4G29810] [cytoplasm] (s_MKK2_cyt_pa)
   modifier: MAPKKK8[AT4G08500] [cytoplasm] (s_MAPKKK8_cyt_pa)
   note:MKK1 and MKK2 interact with MPK4 and MEKK1 in vivo
713. rx00908: MPK4[AT4G01370] [cytoplasm] (s_MPK4_cyt_p) => MPK4[AT4G01370] [cytoplasm] (s_MPK4_cyt_pa)
   modifier: MKK2[AT4G29810] [cytoplasm] (s_MKK2_cyt_pa)
   note:MKK1 and MKK2 interact with MPK4 and MEKK1 in vivo
714. rx00909 (degradation): MeCLA => (nothing)
   modifier: D14[AT3G03990] [cytoplasm] (s_D14_cyt_pa)
   note:MeCLA was hydrolyzed by AtD14
715. rx00910 (biochemical reaction): (nothing) => UDP-Glc
   modifier: Photosynthesis [chloroplast]
   KEGG ath00195, KEGG ath00710
   note:The dark reactions of photosynthesis (Calvin-Benson-Bassham cycle), comprise of the use of NADPH and ATP to fix CO2 and produce carbohydrates.
716. rx00911: Growth [cytoplasm] (s_Growth_cyt_pr) => Growth [cytoplasm] (s_Growth_cyt_pra)
   modifier: UDP-Glc
   note:Metabolic pathways which underlie plant growth, such as starch and protein metabolism [...], are regulated by sugar signals that indicate the availability of carbon.
717. rx00912: Photosynthesis [cytoplasm] (s_Photosynthesis_cyt_pra) => Photosynthesis [cytoplasm] (s_Photosynthesis_cyt_pr)
   modifier: CO2-deficiency [cytoplasm]
   KEGG ath00195
   note:CO2 deficiency slows down photosynthesis.
718. rx00913 (non-covalent binding): Ca2+ [cytoplasm] + CBL4[AT5G24270] => CBL4|Ca2+
   note:45Ca2+-overlay assays confirmed that SOS3 is capable of binding Ca2+
719. rx00914 (non-covalent binding): CIPK24[AT5G35410] + CBL4[AT5G24270] => CBL4|CIPK24
   note:SOS2 interacts with SOS3 in vitro as well as in the yeast two-hybrid assay.
720. rx00915: SNRK2[AT1G10940,AT1G78290,AT4G33950,SOTUB02G032470.1.1] [cytoplasm] (s_SNRK2_cyt_p) => SNRK2[AT1G10940,AT1G78290,AT4G33950,SOTUB02G032470.1.1] [cytoplasm] (s_SNRK2_cyt_pa)
   modifier: CPK27[AT4G04700]
   note:These data (in vitro kinase assays) demonstrated that the CPK3/4/6/11/27 protein kinases directly interact with and phosphorylate the downstream SnRK2 protein kinases.
721. rx00916: SRK2D[AT3G50500] [cytoplasm] (s_SRK2D_cyt_p) => SRK2D[AT3G50500] [cytoplasm] (s_SRK2D_cyt_pa)
   modifier: CPK3[AT4G23650]
   note:These data (in vitro kinase assays) demonstrated that the CPK3/4/6/11/27 protein kinases directly interact with and phosphorylate the downstream SnRK2 protein kinases.
722. rx00917 (non-covalent binding): PIF3,4[AT1G09530,SOTUB07G016670.1.1] [nucleus] (s_PIF34_nuc_pa) => PHYB-PIF3
   modifier: PHYB[AT2G18790] [nucleus]
   note:GST pulldown results showing that PIF3mAD, like PIF3, interacts preferentially with active PHYA and PHYB
723. rx00918: SNRK2[AT1G10940,AT1G78290,AT4G33950,SOTUB02G032470.1.1] [cytoplasm] (s_SNRK2_cyt_p) => SNRK2[AT1G10940,AT1G78290,AT4G33950,SOTUB02G032470.1.1] [cytoplasm] (s_SNRK2_cyt_pa)
   modifier: CPK3[AT4G23650]
   note:The in vitro kinase assays demonstrated that the CPK3/4/6/11/27 protein kinases directly interact with and phosphorylate the downstream SnRK2 protein kinases.
724. rx00919: SNRK2[AT1G10940,AT1G78290,AT4G33950,SOTUB02G032470.1.1] [cytoplasm] (s_SNRK2_cyt_p) => SNRK2[AT1G10940,AT1G78290,AT4G33950,SOTUB02G032470.1.1] [cytoplasm] (s_SNRK2_cyt_pa)
   modifier: CPK3[AT4G23650]
   note:The in vitro kinase assays demonstrated that the CPK3/4/6/11/27 protein kinases directly interact with and phosphorylate the downstream SnRK2 protein kinases.
725. rx00920: SnRK2.10[AT1G60940] [cytoplasm] (s_SnRK210_cyt_p) => SnRK2.10[AT1G60940] [cytoplasm] (s_SnRK210_cyt_pa)
   modifier: CPK3[AT4G23650]
   note:The in vitro kinase assays demonstrated that the CPK3/4/6/11/27 protein kinases directly interact with and phosphorylate the downstream SnRK2 protein kinases.
726. rx00921: SRK2D[AT3G50500] [cytoplasm] (s_SRK2D_cyt_p) => SRK2D[AT3G50500] [cytoplasm] (s_SRK2D_cyt_pa)
   modifier: CDPK[AT1G35670,AT2G17290,AT3G10660,AT4G09570,AT4G35310,AT5G04870,SOTUB12G031760.1.1] [cytoplasm] (s_CDPK_cyt_pa)
   note:The in vitro kinase assays demonstrated that the CPK3/4/6/11/27 protein kinases directly interact with and phosphorylate the downstream SnRK2 protein kinases.
727. rx00922: SRK2I[AT5G66880] [cytoplasm] (s_SRK2I_cyt_p) => SRK2I[AT5G66880] [cytoplasm] (s_SRK2I_cyt_pa)
   modifier: CDPK[AT1G35670,AT2G17290,AT3G10660,AT4G09570,AT4G35310,AT5G04870,SOTUB12G031760.1.1] [cytoplasm] (s_CDPK_cyt_pa)
   note:The in vitro kinase assays demonstrated that the CPK3/4/6/11/27 protein kinases directly interact with and phosphorylate the downstream SnRK2 protein kinases.
728. rx00923: SNRK2[AT1G10940,AT1G78290,AT4G33950,SOTUB02G032470.1.1] [cytoplasm] (s_SNRK2_cyt_p) => SNRK2[AT1G10940,AT1G78290,AT4G33950,SOTUB02G032470.1.1] [cytoplasm] (s_SNRK2_cyt_pa)
   modifier: CDPK[AT1G35670,AT2G17290,AT3G10660,AT4G09570,AT4G35310,AT5G04870,SOTUB12G031760.1.1] [cytoplasm] (s_CDPK_cyt_pa)
   note:The in vitro kinase assays demonstrated that the CPK3/4/6/11/27 protein kinases directly interact with and phosphorylate the downstream SnRK2 protein kinases.
729. rx00924: SNRK2[AT1G10940,AT1G78290,AT4G33950,SOTUB02G032470.1.1] [cytoplasm] (s_SNRK2_cyt_p) => SNRK2[AT1G10940,AT1G78290,AT4G33950,SOTUB02G032470.1.1] [cytoplasm] (s_SNRK2_cyt_pa)
   modifier: CDPK[AT1G35670,AT2G17290,AT3G10660,AT4G09570,AT4G35310,AT5G04870,SOTUB12G031760.1.1] [cytoplasm] (s_CDPK_cyt_pa)
   note:The in vitro kinase assays demonstrated that the CPK3/4/6/11/27 protein kinases directly interact with and phosphorylate the downstream SnRK2 protein kinases.
730. rx00925: COI1[AT2G39940] [cytoplasm] (s_COI1_cyt_p) => COI1[AT2G39940] [cytoplasm] (s_COI1_cyt_pa)
   modifier: HOP3[AT4G12400]
   note:As shown in Figure 4B, we observed a clear band corresponding to COI1 in the eluate from HOP3 immunoprecipitations (IP: anti-GFP), but not in the eluates lacking HOP3, demonstrating that HOP3 also interacts with COI1 in vivo. ...However, in the presence of MeJA, JAZ10 degradation was significantly reduced to 70% in the hop3-1 mutant compared to the wild-type background (Figure 5C), demonstrating that COI1 activity is reduced in the hop3-1 mutant and highlighting the role of HOP3 in COI1 regulation.
731. rx00926: CAX1[AT2G38170] [cytoplasm] (s_CAX1_cyt_p) => CAX1[AT2G38170] [cytoplasm] (s_CAX1_cyt_pa)
   modifier: CBL2|CIPK3
   note:We speculated that CBL–CIPK may directly phosphorylate and activate CAX1/3. We further showed that CAX1/3 was phosphorylated by CIPK9, CIPK3 or CIPK26 in a CBL2/3-dependent manner
732. rx00927: CAX1[AT2G38170] [cytoplasm] (s_CAX1_cyt_p) => CAX1[AT2G38170] [cytoplasm] (s_CAX1_cyt_pa)
   modifier: CBL2|CIPK9
   note:We speculated that CBL–CIPK may directly phosphorylate and activate CAX1/3. We further showed that CAX1/3 was phosphorylated by CIPK9, CIPK3 or CIPK26 in a CBL2/3-dependent manner
733. rx00928: CAX1[AT2G38170] [cytoplasm] (s_CAX1_cyt_p) => CAX1[AT2G38170] [cytoplasm] (s_CAX1_cyt_pa)
   modifier: CBL2|CIPK26
   note:We further showed that CAX1/3 was phosphorylated by CIPK9, CIPK3 or CIPK26 in a CBL2/3-dependent manner
734. rx00929: CAX1[AT2G38170] [cytoplasm] (s_CAX1_cyt_p) => CAX1[AT2G38170] [cytoplasm] (s_CAX1_cyt_pa)
   modifier: CBL3|CIPK3
   note:We further showed that CAX1/3 was phosphorylated by CIPK9, CIPK3 or CIPK26 in a CBL2/3-dependent manner
735. rx00930: CAX1[AT2G38170] [cytoplasm] (s_CAX1_cyt_p) => CAX1[AT2G38170] [cytoplasm] (s_CAX1_cyt_pa)
   modifier: CBL3|CIPK9
   note:We further showed that CAX1/3 was phosphorylated by CIPK9, CIPK3 or CIPK26 in a CBL2/3-dependent manner
736. rx00931: CAX1[AT2G38170] [cytoplasm] (s_CAX1_cyt_p) => CAX1[AT2G38170] [cytoplasm] (s_CAX1_cyt_pa)
   modifier: CBL3|CIPK26
   note:We further showed that CAX1/3 was phosphorylated by CIPK9, CIPK3 or CIPK26 in a CBL2/3-dependent manner
737. rx00932: CAX3[AT3G51860] [cytoplasm] (s_CAX3_cyt_p) => CAX3[AT3G51860] [cytoplasm] (s_CAX3_cyt_pa)
   modifier: CBL2|CIPK3
   note:We further showed that CAX1/3 was phosphorylated by CIPK9, CIPK3 or CIPK26 in a CBL2/3-dependent manner
738. rx00933: CAX3[AT3G51860] [cytoplasm] (s_CAX3_cyt_p) => CAX3[AT3G51860] [cytoplasm] (s_CAX3_cyt_pa)
   modifier: CBL2|CIPK9
   note:We further showed that CAX1/3 was phosphorylated by CIPK9, CIPK3 or CIPK26 in a CBL2/3-dependent manner
739. rx00934: CAX3[AT3G51860] [cytoplasm] (s_CAX3_cyt_p) => CAX3[AT3G51860] [cytoplasm] (s_CAX3_cyt_pa)
   modifier: CBL2|CIPK26
   note:We further showed that CAX1/3 was phosphorylated by CIPK9, CIPK3 or CIPK26 in a CBL2/3-dependent manner
740. rx00935: CAX3[AT3G51860] [cytoplasm] (s_CAX3_cyt_p) => CAX3[AT3G51860] [cytoplasm] (s_CAX3_cyt_pa)
   modifier: CBL3|CIPK3
   note:We further showed that CAX1/3 was phosphorylated by CIPK9, CIPK3 or CIPK26 in a CBL2/3-dependent manner
741. rx00936: CAX3[AT3G51860] [cytoplasm] (s_CAX3_cyt_p) => CAX3[AT3G51860] [cytoplasm] (s_CAX3_cyt_pa)
   modifier: CBL3|CIPK9
   note:We further showed that CAX1/3 was phosphorylated by CIPK9, CIPK3 or CIPK26 in a CBL2/3-dependent manner
742. rx00937: CAX3[AT3G51860] [cytoplasm] (s_CAX3_cyt_p) => CAX3[AT3G51860] [cytoplasm] (s_CAX3_cyt_pa)
   modifier: CBL2|CIPK26
   note:We further showed that CAX1/3 was phosphorylated by CIPK9, CIPK3 or CIPK26 in a CBL2/3-dependent manner
743. rx00938: CAX1[AT2G38170] [cytoplasm] (s_CAX1_cyt_p) => CAX1[AT2G38170] [cytoplasm] (s_CAX1_cyt_pa)
   modifier: BIK1[AT2G39660] [cytoplasm] (s_BIK1_cyt_pa)
   note:The in vitro kinase assays confirmed that BIK1 and PBL1, similarly to CIPK9, directly phosphorylated CAX1/3
744. rx00939: CAX3[AT3G51860] [cytoplasm] (s_CAX3_cyt_p) => CAX3[AT3G51860] [cytoplasm] (s_CAX3_cyt_pa)
   modifier: BIK1[AT2G39660] [cytoplasm] (s_BIK1_cyt_pa)
   note:The in vitro kinase assays confirmed that BIK1 and PBL1, similarly to CIPK9, directly phosphorylated CAX1/3
745. rx00940: NRG1.1[AT5G66900.1] [cytoplasm] (s_NRG11_cyt_p) => NRG1.1[AT5G66900.1] [cytoplasm] (s_NRG11_cyt_pa)
   modifier: TNL[unknown]
   note:NRG1.1 is inactive in the absence of sensor NLR activation
746. rx00941: (nothing) => PR1[AT2G14580,AT2G14610,SOTUB09G006090.1.1,SOTUB09G006100.1.1,SOTUB09G006110.1.1] [cytoplasm] (s_PR1_cyt_p)
   modifier: WRKY50[AT5G26170,SOTUB04G021760.1.1]
   note:AtWRKY50 induced expression of PR1 is independent of NPR1 and TGAs, but it is enhanced if all are present.
747. rx00942 (non-covalent binding): WRKY50[AT5G26170,SOTUB04G021760.1.1] => WRKY50|TGA2
   modifier: TGA2,5,6[AT3G12250,AT5G06950,AT5G06960] [cytoplasm]
   note: AtWRKY50 Interacts With TGA2 and TGA5
748. rx00943 (transport): Ca2+ [extracellular] => Ca2+ [cytoplasm]
   modifier: NRG1.1[AT5G66900.1] [cytoplasm] (s_NRG11_cyt_pa)
   note:NRG1.1-signaling domain structure resembles the pore-forming domain of the cation channel MLKL, oligomerizes in puncta on the PM, and is sufficient to drive cytoplasmic Ca2+ influx in plants and human cells. Our data are consistent with NRG1.1 acting as a nonselective, Ca2+-permeable cation channel.
749. rx00944: bZIP61[SOTUB07G024520.1.1] [cytoplasm] (s_bZIP61_cyt_pa) => bZIP61[SOTUB07G024520.1.1] [cytoplasm] (s_bZIP61_cyt_p)
   modifier: NPR3L[SOTUB02G015550.1.1]
   note:the DNA-binding activity of StbZIP61 was inhibited by StNPR3L in a dosage-dependent manner
750. rx00945: (nothing) => ICS1[SOTUB06G027020.1.1]
   modifier: bZIP61[SOTUB07G024520.1.1] [cytoplasm] (s_bZIP61_cyt_pa)
   note:StbZIP61 activates StICS1 transcription and SA levels
751. rx00946: SnRK2.10[AT1G60940] [cytoplasm] (s_SnRK210_cyt_p) => SnRK2.10[AT1G60940] [cytoplasm] (s_SnRK210_cyt_pa)
   modifier: CDPK[AT1G35670,AT2G17290,AT3G10660,AT4G09570,AT4G35310,AT5G04870,SOTUB12G031760.1.1] [cytoplasm] (s_CDPK_cyt_pa)
   note:In vitro kinase assays demonstrated that the CPK3/4/6/11/27 protein kinases directly interact with and phosphorylate the downstream SnRK2 protein kinases.
752. rx00947 (non-covalent binding): MIZ1[AT2G41660] [cytoplasm] (s_MIZ1_cyt_pa) + CDPK[AT1G35670,AT2G17290,AT3G10660,AT4G09570,AT4G35310,AT5G04870,SOTUB12G031760.1.1] [cytoplasm] (s_CDPK_cyt_pa) => MIZ1|CPK4
   note:To explore whether CPK is involved in regulating plants hydrotropism response, we conducted a bimolecular fluorescence complementation (BiFC) experiment assay to decipher the interaction among MIZ1 with 34 CPKs, and discovered that 4 members of Subgroup 1, namely CPK4, CPK5, CPK6, and CPK11, showed fluorescent signals when co-expressed with MIZ1.
753. rx00948 (non-covalent binding): MIZ1[AT2G41660] [cytoplasm] (s_MIZ1_cyt_pa) + CDPK[AT1G35670,AT2G17290,AT3G10660,AT4G09570,AT4G35310,AT5G04870,SOTUB12G031760.1.1] [cytoplasm] (s_CDPK_cyt_pa) => MIZ1|CPK6
   note:To explore whether CPK is involved in regulating plants hydrotropism response, we conducted a bimolecular fluorescence complementation (BiFC) experiment assay to decipher the interaction among MIZ1 with 34 CPKs, and discovered that 4 members of Subgroup 1, namely CPK4, CPK5, CPK6, and CPK11, showed fluorescent signals when co-expressed with MIZ1.
754. rx00949: MIZ1[AT2G41660] [cytoplasm] (s_MIZ1_cyt_pa) => MIZ1[AT2G41660] [cytoplasm] (s_MIZ1_cyt_p)
   modifier: CDPK[AT1G35670,AT2G17290,AT3G10660,AT4G09570,AT4G35310,AT5G04870,SOTUB12G031760.1.1] [cytoplasm] (s_CDPK_cyt_pa)
   note:Taken together, these findings indicate that CPK5 and CPK11 predominantly phosphorylate MIZ1 at Ser14 and Ser36.
755. rx00950: MIZ1[AT2G41660] [cytoplasm] (s_MIZ1_cyt_pa) => MIZ1[AT2G41660] [cytoplasm] (s_MIZ1_cyt_p)
   modifier: CDPK[AT1G35670,AT2G17290,AT3G10660,AT4G09570,AT4G35310,AT5G04870,SOTUB12G031760.1.1] [cytoplasm] (s_CDPK_cyt_pa)
   note:Taken together, these findings indicate that CPK5 and CPK11 predominantly phosphorylate MIZ1 at Ser14 and Ser36.
756. rx00951: SRK2I[AT5G66880] [cytoplasm] (s_SRK2I_cyt_p) => SRK2I[AT5G66880] [cytoplasm] (s_SRK2I_cyt_pa)
   modifier: CDPK[AT1G35670,AT2G17290,AT3G10660,AT4G09570,AT4G35310,AT5G04870,SOTUB12G031760.1.1] [cytoplasm] (s_CDPK_cyt_pa)
   note:In vitro kinase assays demonstrated that the CPK3/4/6/11/27 protein kinases directly interact with and phosphorylate the downstream SnRK2 protein kinases.
757. rx00952: SNRK2[AT1G10940,AT1G78290,AT4G33950,SOTUB02G032470.1.1] [cytoplasm] (s_SNRK2_cyt_p) => SNRK2[AT1G10940,AT1G78290,AT4G33950,SOTUB02G032470.1.1] [cytoplasm] (s_SNRK2_cyt_pa)
   modifier: CDPK[AT1G35670,AT2G17290,AT3G10660,AT4G09570,AT4G35310,AT5G04870,SOTUB12G031760.1.1] [cytoplasm] (s_CDPK_cyt_pa)
   note:In vitro kinase assays demonstrated that the CPK3/4/6/11/27 protein kinases directly interact with and phosphorylate the downstream SnRK2 protein kinases.
758. rx00953: SNRK2[AT1G10940,AT1G78290,AT4G33950,SOTUB02G032470.1.1] [cytoplasm] (s_SNRK2_cyt_p) => SNRK2[AT1G10940,AT1G78290,AT4G33950,SOTUB02G032470.1.1] [cytoplasm] (s_SNRK2_cyt_pa)
   modifier: CDPK[AT1G35670,AT2G17290,AT3G10660,AT4G09570,AT4G35310,AT5G04870,SOTUB12G031760.1.1] [cytoplasm] (s_CDPK_cyt_pa)
   note:In vitro kinase assays demonstrated that the CPK3/4/6/11/27 protein kinases directly interact with and phosphorylate the downstream SnRK2 protein kinases.
759. rx00954: SnRK2.10[AT1G60940] [cytoplasm] (s_SnRK210_cyt_p) => SnRK2.10[AT1G60940] [cytoplasm] (s_SnRK210_cyt_pa)
   modifier: CDPK[AT1G35670,AT2G17290,AT3G10660,AT4G09570,AT4G35310,AT5G04870,SOTUB12G031760.1.1] [cytoplasm] (s_CDPK_cyt_pa)
   note:In vitro kinase assays demonstrated that the CPK3/4/6/11/27 protein kinases directly interact with and phosphorylate the downstream SnRK2 protein kinases.
760. rx00955: SRK2D[AT3G50500] [cytoplasm] (s_SRK2D_cyt_p) => SRK2D[AT3G50500] [cytoplasm] (s_SRK2D_cyt_pa)
   modifier: CDPK[AT1G35670,AT2G17290,AT3G10660,AT4G09570,AT4G35310,AT5G04870,SOTUB12G031760.1.1] [cytoplasm] (s_CDPK_cyt_pa)
   note:In vitro kinase assays demonstrated that the CPK3/4/6/11/27 protein kinases directly interact with and phosphorylate the downstream SnRK2 protein kinases.
761. rx00956: SRK2I[AT5G66880] [cytoplasm] (s_SRK2I_cyt_p) => SRK2I[AT5G66880] [cytoplasm] (s_SRK2I_cyt_pa)
   modifier: CDPK[AT1G35670,AT2G17290,AT3G10660,AT4G09570,AT4G35310,AT5G04870,SOTUB12G031760.1.1] [cytoplasm] (s_CDPK_cyt_pa)
   note:In vitro kinase assays demonstrated that the CPK3/4/6/11/27 protein kinases directly interact with and phosphorylate the downstream SnRK2 protein kinases.
762. rx00957: SNRK2[AT1G10940,AT1G78290,AT4G33950,SOTUB02G032470.1.1] [cytoplasm] (s_SNRK2_cyt_p) => SNRK2[AT1G10940,AT1G78290,AT4G33950,SOTUB02G032470.1.1] [cytoplasm] (s_SNRK2_cyt_pa)
   modifier: CDPK[AT1G35670,AT2G17290,AT3G10660,AT4G09570,AT4G35310,AT5G04870,SOTUB12G031760.1.1] [cytoplasm] (s_CDPK_cyt_pa)
   note:In vitro kinase assays demonstrated that the CPK3/4/6/11/27 protein kinases directly interact with and phosphorylate the downstream SnRK2 protein kinases.
763. rx00958: SNRK2[AT1G10940,AT1G78290,AT4G33950,SOTUB02G032470.1.1] [cytoplasm] (s_SNRK2_cyt_p) => SNRK2[AT1G10940,AT1G78290,AT4G33950,SOTUB02G032470.1.1] [cytoplasm] (s_SNRK2_cyt_pa)
   modifier: CDPK[AT1G35670,AT2G17290,AT3G10660,AT4G09570,AT4G35310,AT5G04870,SOTUB12G031760.1.1] [cytoplasm] (s_CDPK_cyt_pa)
   note:In vitro kinase assays demonstrated that the CPK3/4/6/11/27 protein kinases directly interact with and phosphorylate the downstream SnRK2 protein kinases.
764. rx00959: SnRK2.10[AT1G60940] [cytoplasm] (s_SnRK210_cyt_p) => SnRK2.10[AT1G60940] [cytoplasm] (s_SnRK210_cyt_pa)
   modifier: CDPK[AT1G35670,AT2G17290,AT3G10660,AT4G09570,AT4G35310,AT5G04870,SOTUB12G031760.1.1] [cytoplasm] (s_CDPK_cyt_pa)
   note:In vitro kinase assays demonstrated that the CPK3/4/6/11/27 protein kinases directly interact with and phosphorylate the downstream SnRK2 protein kinases.
765. rx00960 (non-covalent binding): GRF8[AT5G65430] + CPK12[AT5G23580] [cytoplasm] => CPK12|GRF8
   note:Furthermore, pull-down assays confirmed the direct association between recombinant GST-14-3-3k and MBP-CPK12-His in vitro (Figure 7C), indicating that CPK12 physically interacts with 14-3-3k in vivo and in vitro.
766. rx00961 (transport): CPK12[AT5G23580] [cytoplasm] => CPK12[AT5G23580] [nucleus]
   modifier: PA
   note:Thus, our findings suggest that the binding of CPK12 to PA facilitates its nuclear import in Arabidopsis.
767. rx00962: ERF-VII[AT1G53910,AT1G72360,AT2G47520,AT3G14230,AT3G16770] [cytoplasm] (s_ERFVII_cyt_p) => ERF-VII[AT1G53910,AT1G72360,AT2G47520,AT3G14230,AT3G16770] [cytoplasm] (s_ERFVII_cyt_pa)
   modifier: CPK12[AT5G23580] [cytoplasm]
   note:Besides the autophosphorylation of CPK12 in the presence of ATPgS and p-nitrobenzyl bromide (PNBM), we detected the phosphorylation of recombinant GST-RAP2.12, GST-RAP2.3, and GST-RAP2.2 in vitro by MBP-CPK12-His.
768. rx00963: ERF-VII[AT1G53910,AT1G72360,AT2G47520,AT3G14230,AT3G16770] [cytoplasm] (s_ERFVII_cyt_p) => ERF-VII[AT1G53910,AT1G72360,AT2G47520,AT3G14230,AT3G16770] [cytoplasm] (s_ERFVII_cyt_pa)
   modifier: CPK12[AT5G23580] [cytoplasm]
   note:Besides the autophosphorylation of CPK12 in the presence of ATPgS and p-nitrobenzyl bromide (PNBM), we detected the phosphorylation of recombinant GST-RAP2.12, GST-RAP2.3, and GST-RAP2.2 in vitro by MBP-CPK12-His.
769. rx00964: ERF-VII[AT1G53910,AT1G72360,AT2G47520,AT3G14230,AT3G16770] [cytoplasm] (s_ERFVII_cyt_p) => ERF-VII[AT1G53910,AT1G72360,AT2G47520,AT3G14230,AT3G16770] [cytoplasm] (s_ERFVII_cyt_pa)
   modifier: CPK12[AT5G23580] [cytoplasm]
   note:Besides the autophosphorylation of CPK12 in the presence of ATPgS and p-nitrobenzyl bromide (PNBM), we detected the phosphorylation of recombinant GST-RAP2.12, GST-RAP2.3, and GST-RAP2.2 in vitro by MBP-CPK12-His.
770. transport_AREBABF_p_cyt_to_nuc (transport): AREB/ABF[AT1G45249,AT1G49720,AT3G19290,AT4G34000] [cytoplasm] (s_AREBABF_cyt_p) => AREB/ABF[AT1G45249,AT1G49720,AT3G19290,AT4G34000] [nucleus]
   note:fix-loc:transport-to-consumed-compartment
771. transport_CA_m_cyt_to_chl (transport): CA [cytoplasm] => CA [chloroplast]
   note:fix-loc:from-cyt
772. transport_PAD4_pa_cyt_to_nuc (transport): PAD4[AT3G52430] [cytoplasm] => PAD4[AT3G52430] [nucleus]
   note:fix-loc:from-cyt
773. transport_NAC055_pa_cyt_to_nuc (transport): NAC055[AT3G15500] [cytoplasm] => NAC055[AT3G15500] [nucleus]
   note:fix-loc:from-cyt
774. transport_SAMS_pa_er_to_cyt (transport): SAMS[AT1G02500,AT2G36880,AT3G17390,AT4G01850] [endoplasmic reticulum] (s_SAMS_er_pa) => SAMS[AT1G02500,AT2G36880,AT3G17390,AT4G01850] [cytoplasm]
   note:fix-loc:protein-er-to-cyt
775. transport_SAHH_pa_er_to_cyt (transport): SAHH[AT3G23810] [endoplasmic reticulum] (s_SAHH_er_pa) => SAHH[AT3G23810] [cytoplasm]
   note:fix-loc:protein-er-to-cyt
776. transport_TGA256_pa_cyt_to_nuc (transport): TGA2,5,6[AT3G12250,AT5G06950,AT5G06960] [cytoplasm] => TGA2,5,6[AT3G12250,AT5G06950,AT5G06960] [nucleus]
   note:fix-loc:from-cyt
777. transport_COI1_pa_cyt_to_nuc (transport): COI1[AT2G39940] [cytoplasm] (s_COI1_cyt_pa) => COI1[AT2G39940] [nucleus]
   note:fix-loc:from-cyt
778. transport_JAZ_pa_nuc_to_cyt (transport): JAZ[AT1G17380,AT1G19180,AT1G30135,AT1G48500,AT1G70700,AT1G72450,AT1G74950,AT2G34600,AT3G17860,AT3G43440,AT5G13220,AT5G20900] [nucleus] => JAZ[AT1G17380,AT1G19180,AT1G30135,AT1G48500,AT1G70700,AT1G72450,AT1G74950,AT2G34600,AT3G17860,AT3G43440,AT5G13220,AT5G20900] [cytoplasm] (s_JAZ_cyt_pa)
   note:fix-loc:transport-to-consumed-compartment
779. transport_DELLA_pa_cyt_to_nuc (transport): DELLA[AT1G14920,AT1G66350,AT2G01570,AT3G03450,AT5G17490] [cytoplasm] => DELLA[AT1G14920,AT1G66350,AT2G01570,AT3G03450,AT5G17490] [nucleus]
   note:fix-loc:from-cyt
780. transport_MYC2_pa_cyt_to_nuc (transport): MYC2[AT1G32640] [cytoplasm] => MYC2[AT1G32640] [nucleus] (s_MYC2_nuc_pa)
   note:fix-loc:from-cyt
781. transport_ACS_pa_er_to_cyt (transport): ACS[AT1G01480,AT2G22810,AT3G49700,AT3G61510,AT4G08040,AT4G11280,AT4G26200,AT4G37770,AT5G65800] [endoplasmic reticulum] => ACS[AT1G01480,AT2G22810,AT3G49700,AT3G61510,AT4G08040,AT4G11280,AT4G26200,AT4G37770,AT5G65800] [cytoplasm] (s_ACS_cyt_pa)
   note:fix-loc:transport-to-consumed-compartment
782. transport_ACO_pa_er_to_cyt (transport): ACO[AT1G05010,AT1G12010,AT1G62380,AT1G77330,AT2G19590,SOTUB07G018820.1.1] [endoplasmic reticulum] => ACO[AT1G05010,AT1G12010,AT1G62380,AT1G77330,AT2G19590,SOTUB07G018820.1.1] [cytoplasm]
   note:fix-loc:protein-er-to-cyt
783. transport_ROS_m_x_to_cyt (transport): ROS [extracellular] => ROS [cytoplasm]
   note:fix-loc:transport-from-produced-compartment
784. transport_ROS_m_mit_to_cyt (transport): ROS [mitochondrion] => ROS [cytoplasm]
   note:fix-loc:transport-from-produced-compartment
785. transport_Prep_m_chl_to_cyt (transport): Prep [chloroplast] => Prep [cytoplasm]
   note:fix-loc:transport-to-consumed-compartment
786. transport_BA_m_cyt_to_chl (transport): BA [cytoplasm] => BA [chloroplast]
   note:fix-loc:from-cyt
787. transport_BA_m_cyt_to_per (transport): BA [cytoplasm] => BA [peroxisome]
   note:fix-loc:from-cyt
788. transport_AAO_pa_cyt_to_chl (transport): AAO[AT1G04580,AT2G27150,AT5G20960] [cytoplasm] => AAO[AT1G04580,AT2G27150,AT5G20960] [chloroplast]
   note:fix-loc:from-cyt
789. transport_PIF34_pa_cyt_to_nuc (transport): PIF3,4[AT1G09530,SOTUB07G016670.1.1] [cytoplasm] (s_PIF34_cyt_pa) => PIF3,4[AT1G09530,SOTUB07G016670.1.1] [nucleus] (s_PIF34_nuc_pa)
   note:fix-loc:from-cyt
790. transport_SOD_pa_cyt_to_mit (transport): SOD[AT1G08830,AT1G12520,AT2G28190,AT3G56350,AT5G18100] [cytoplasm] => SOD[AT1G08830,AT1G12520,AT2G28190,AT3G56350,AT5G18100] [mitochondrion]
   note:fix-loc:transport-to-consumed-compartment
791. transport_RBOH_p_cyt_to_ap (transport): RBOH[AT1G09090,AT1G19230,AT1G64060,AT3G45810,AT4G11230,AT4G25090,AT5G07390,AT5G47910,AT5G51060,AT5G60010,SOTUB06G025550.1.1,SOTUB06G025580.1.1,SOTUB08G028720.1.1] [cytoplasm] => RBOH[AT1G09090,AT1G19230,AT1G64060,AT3G45810,AT4G11230,AT4G25090,AT5G07390,AT5G47910,AT5G51060,AT5G60010,SOTUB06G025550.1.1,SOTUB06G025580.1.1,SOTUB08G028720.1.1] [apoplast] (s_RBOH_ap_p)
   note:fix-loc:transport-to-consumed-compartment
792. transport_CO2deficiency_pra_chl_to_cyt (transport): CO2-deficiency [chloroplast] (s_CO2deficiency_chl_pra) => CO2-deficiency [cytoplasm]
   note:fix-loc:transport-to-consumed-compartment
793. transport_phospholipids_m_cyt_to_chl (transport): phospholipids [cytoplasm] => phospholipids [chloroplast]
   note:fix-loc:from-cyt
794. transport_EIN3like_pa_nuc_to_cyt (transport): EIN3(like)[AT2G27050,AT3G20770] [nucleus] (s_EIN3like_nuc_pa) => EIN3(like)[AT2G27050,AT3G20770] [cytoplasm] (s_EIN3like_cyt_pa)
   note:fix-loc:transport-to-consumed-compartment
795. transport_EIN3like_p_nuc_to_cyt (transport): EIN3(like)[AT2G27050,AT3G20770] [nucleus] (s_EIN3like_nuc_p) => EIN3(like)[AT2G27050,AT3G20770] [cytoplasm] (s_EIN3like_cyt_p)
   note:fix-loc:transport-to-consumed-compartment
796. transport_CDF1_pa_cyt_to_nuc (transport): CDF1[PGSC0003DMG400018408,SOLTU.DM.05G005140.1] [cytoplasm] => CDF1[PGSC0003DMG400018408,SOLTU.DM.05G005140.1] [nucleus]
   note:fix-loc:transport-to-consumed-compartment
797. transport_CAMTA3_pa_cyt_to_nuc (transport): CAMTA3[AT2G22300,SOTUB04G020530.1.1] [cytoplasm] (s_CAMTA3_cyt_pa) => CAMTA3[AT2G22300,SOTUB04G020530.1.1] [nucleus]
   note:fix-loc:transport-to-consumed-compartment
798. transport_EIN2_pa_er_to_cyt (transport): EIN2[AT5G03280] [endoplasmic reticulum] (s_EIN2_er_pa) => EIN2[AT5G03280] [cytoplasm]
   note:fix-loc:transport-to-consumed-compartment
799. transport_Larogenate_m_cyt_to_chl (transport): L-arogenate [cytoplasm] => L-arogenate [chloroplast]
   note:fix-loc:transport-to-consumed-compartment
800. transport_CBP60G_pa_nuc_to_cyt (transport): CBP60G[AT5G26920] [nucleus] (s_CBP60G_nuc_pa) => CBP60G[AT5G26920] [cytoplasm]
   note:fix-loc:transport-to-consumed-compartment
801. transport_ORA59_pa_nuc_to_cyt (transport): ORA59[AT1G06160] [nucleus] (s_ORA59_nuc_pa) => ORA59[AT1G06160] [cytoplasm]
   note:fix-loc:transport-to-consumed-compartment
802. transport_ERF1_pa_cyt_to_nuc (transport): ERF1[AT3G23240,AT4G17500,SOTUB12G018730.1.1] [cytoplasm] => ERF1[AT3G23240,AT4G17500,SOTUB12G018730.1.1] [nucleus]
   note:fix-loc:transport-to-consumed-compartment
803. transport_JAM_pa_cyt_to_nuc (transport): JAM[AT1G01260,AT2G46510,AT4G16430] [cytoplasm] (s_JAM_cyt_pa) => JAM[AT1G01260,AT2G46510,AT4G16430] [nucleus]
   note:fix-loc:from-cyt
804. transport_NAC019_pa_cyt_to_nuc (transport): NAC019[AT1G52890] [cytoplasm] => NAC019[AT1G52890] [nucleus]
   note:fix-loc:from-cyt
805. transport_NAC072_pa_cyt_to_nuc (transport): NAC072[AT4G27410] [cytoplasm] => NAC072[AT4G27410] [nucleus]
   note:fix-loc:from-cyt
806. transport_WRKY618_pa_cyt_to_nuc (transport): WRKY6,18[AT4G31800] [cytoplasm] => WRKY6,18[AT4G31800] [nucleus]
   note:fix-loc:from-cyt
807. transport_SES_mi_cyt_to_nuc (transport): SES[unknown] [cytoplasm] => SES[unknown] [nucleus]
   note:fix-loc:transport-to-consumed-compartment
808. transport_BACoA_m_cyt_to_per (transport): BA-CoA [cytoplasm] => BA-CoA [peroxisome]
   note:fix-loc:transport-to-consumed-compartment
809. transport_ERF11_pa_cyt_to_nuc (transport): ERF11[AT1G28370] [cytoplasm] => ERF11[AT1G28370] [nucleus]
   note:fix-loc:transport-to-consumed-compartment
810. transport_SARD1_pa_cyt_to_nuc (transport): SARD1[AT1G73805] [cytoplasm] => SARD1[AT1G73805] [nucleus]
   note:fix-loc:from-cyt
811. transport_IAA_m_cyt_to_chl (transport): IAA [cytoplasm] => IAA [chloroplast]
   note:fix-loc:transport-to-consumed-compartment
812. transport_Phe_m_chl_to_cyt (transport): Phe [chloroplast] => Phe [cytoplasm]
   note:fix-loc:transport-to-consumed-compartment
813. transport_TIR1_p_cyt_to_nuc (transport): TIR1[AT3G62980] [cytoplasm] (s_TIR1_cyt_p) => TIR1[AT3G62980] [nucleus] (s_TIR1_nuc_p)
   note:fix-loc:from-cyt
814. transport_EDS5_pa_cyt_to_chl (transport): EDS5[AT4G39030] [cytoplasm] => EDS5[AT4G39030] [chloroplast]
   note:fix-loc:transport-to-consumed-compartment
815. transport_GI_p_cyt_to_nuc (transport): GI[AT1G22770] [cytoplasm] => GI[AT1G22770] [nucleus]
   note:fix-loc:from-cyt
816. transport_ATAF1_pa_nuc_to_cyt (transport): ATAF1[AT1G01720] [nucleus] => ATAF1[AT1G01720] [cytoplasm]
   note:fix-loc:transport-to-consumed-compartment
817. transport_NAC92_p_nuc_to_cyt (transport): NAC92[AT5G39610] [nucleus] => NAC92[AT5G39610] [cytoplasm] (s_NAC92_cyt_p)
   note:fix-loc:transport-to-consumed-compartment
818. transport_EIN3NPR1_ca_cyt_to_nuc (transport): EIN3|NPR1 [cytoplasm] => EIN3|NPR1 [nucleus]
   note:fix-loc:transport-to-consumed-compartment
819. transport_BGLU18_pa_cyt_to_er (transport): BGLU18[AT1G52400] [cytoplasm] (s_BGLU18_cyt_pa) => BGLU18[AT1G52400] [endoplasmic reticulum]
   note:fix-loc:transport-to-consumed-compartment
820. transport_PHYB_pa_cyt_to_nuc (transport): PHYB[AT2G18790] [cytoplasm] (s_PHYB_cyt_pa) => PHYB[AT2G18790] [nucleus]
   note:fix-loc:transport-to-consumed-compartment
821. transport_Photosynthesis_pra_cyt_to_chl (transport): Photosynthesis [cytoplasm] (s_Photosynthesis_cyt_pra) => Photosynthesis [chloroplast]
   note:fix-loc:from-cyt
822. transport_ROS_m_cyt_to_chl (transport): ROS [cytoplasm] => ROS [chloroplast]
   note:fix-loc:from-cyt
823. transport_ROS_m_cyt_to_x (transport): ROS [cytoplasm] => ROS [extracellular]
   note:fix-loc:from-cyt
824. transport_ROS_m_cyt_to_mit (transport): ROS [cytoplasm] => ROS [mitochondrion]
   note:fix-loc:from-cyt
825. transport_ORA59_pa_cyt_to_nuc (transport): ORA59[AT1G06160] [cytoplasm] => ORA59[AT1G06160] [nucleus] (s_ORA59_nuc_pa)
   note:fix-loc:from-cyt

This is PSSTODO (SBML model, repository NIB-SI/skm-pss-adapters). (part 9 of 9)